# mmu-let-7a-5p

Organism: Mus musculus
Source: miRTarBase
Content: experimentally tested microRNA to target interactions; genes are those of the organism named

Repressed targets with strong evidence (9):
- Acvr1b (activin A receptor, type 1B): Luciferase reporter assay, qRT-PCR, Western blot; PMID 23152446
- Col1a1 (collagen, type I, alpha 1): Luciferase reporter assay, Western blotting, qRT-PCR, Immunofluorescence (site UCAGUGCAAUUGUGUUGCUGAAAGACUACCUCGUUCUUGUCUU); PMID 36077031
- Hmga2 (high mobility group AT-hook 2): Luciferase reporter assay (site CCGACAUUCAAUUUCUACCUCA, GACCGCAGUACCACUUACCUCA); Luciferase reporter assay, Other; PMID 17322030, 26244988
- Hoxa9 (homeobox A9): FACS, Western blot (site CUGUUUAACAUGUACCUCA, ACCAGACGCUGGAGUUAGA); PMID 18474618
- Il13 (interleukin 13): Luciferase reporter assay, Microarray, NGS, qRT-PCR (site UACUGUAUACAUAACUCUGCUACCUCAC); PMID 20630862
- Il6 (interleukin 6): ELISA, Luciferase reporter assay, qRT-PCR; PMID 24001203
- Lin28a (lin-28 homolog A): B-globin reporter assay; B-globin reporter assay, Other, qRT-PCR; PMID 16495412, 24142874
- Prdm1 (PR domain containing 1, with ZNF domain): Luciferase reporter assay, RNA-seq, qRT-PCR, Flow cytometry; PMID 31896754
- Trim71 (tripartite motif-containing 71): Flow, GFP reporter assay, Immunocytochemistry, Immunohistochemistry, Immunoprecipitaion, In situ hybridization, Northern blot, qRT-PCR, Western blot; PMID 19898466

Weak evidence from HITS-CLIP, PMID 21258322 (9):
Apc2, Armc2, Atp2b2, Cts8, Gnl3l, Ifnar1, Nup214, Tnfrsf26, Zfp444

Weak evidence from HITS-CLIP, PMID 23142080 (1):
Meis2

Weak evidence from HITS-CLIP, PMID 23597149 (3):
- Mup17 (major urinary protein 17)
- Mup11 (major urinary protein 11)
- Nf2 (neurofibromin 2)

Weak evidence from HITS-CLIP, PMID 25083871 (3):
- Fbxl14 (F-box and leucine-rich repeat protein 14)
- Lins1 (lines homolog 1)
- Msi2 (musashi RNA-binding protein 2)
